Relations of Homo sapiens UDP-sugar in HumanCyc, through Pathway Commons
Pathway Commons derived these pairs by rule from the database's reactions. Any PMIDs belong to those reactions, and may not test the pair.

UDP-sugar is used to produce alpha-D-hexose 1-phosphate(2-); uridine 5'-monophosphate(2-).